Pathway: glycerol degradation via glycerol kinase pathway
Organism: Ruegeria pomeroyi (strain ATCC 700808 / DSM 15171 / DSS-3) (Silicibacter pomeroyi)

Class: Polyol metabolism

Sub-pathway: sn-glycerol 3-phosphate from glycerol
Step 1 of 1: Glycerol kinase, gene glpK (SPO0104), UniProt Q5LWR1, EC 2.7.1.30
  glycerol + ATP = sn-glycerol 3-phosphate + ADP + H(+) [RHEA:21644]
  Regulation: Inhibited by fructose 1,6-bisphosphate (FBP).
  Evidence for the pathway: by sequence model
